MNXR194110: reaction in the MetaNetX namespace

Reaction: 2 H(+) + Fe(II)-hydroxyheme i = Heme A + H2O
Mass and charge balanced.
Compounds:
- H(+) (MNXM1; mnx:PROTON), H, charge 1, SMILES [H+]
- Fe(II)-hydroxyheme i (MNXM818370; chebi:147292), C49H56FeN4O7, charge -2, SMILES C=CC1=C(C)C2=CC3=C([C@@H](O)CC/C=C(\C)CC/C=C(\C)CCC=C(C)C)C(C)=C4C=C5C(C(O)O)=C(CCC(=O)[O-])C6=[N+]5[Fe-2]5(N7C(=CC1=[N+]25)C(C)=C(CCC(=O)[O-])C7=C6)N43
- Heme A (MNXM737850; keggC:C15670), C49H56FeN4O6, charge 0, SMILES C=CC1=C(C)/C2=C/C3=C(C(O)CC/C=C(\C)CC/C=C(\C)CCC=C(C)C)C(C)=C4/C=C5\N=C(/C=C6C(/CCC(=O)O)=C(C)/C(=C/C1=N2)N/6[Fe]N43)C(CCC(=O)O)=C5C=O
- H2O (WATER; mnx:WATER), H2O, charge 0, SMILES [H]O[H]

The same reaction in each source database:
- Rhea 63400: Fe(II)-hydroxyheme i = Fe(II)-heme a + H2O
